Organism: Azotobacter vinelandii (strain DJ / ATCC BAA-1303)

Sub-pathway: phosphatidylethanolamine from CDP-diacylglycerol
Step 2 of 2: Phosphatidylserine decarboxylase proenzyme, gene psd (Avin_07440), UniProt C1DLP2, EC 4.1.1.65
  a 1,2-diacyl-sn-glycero-3-phospho-L-serine + H(+) = a 1,2-diacyl-sn-glycero-3-phosphoethanolamine + CO2 [RHEA:20828]
  Cofactors: pyruvate
  Location: Cell membrane; Peripheral membrane protein
  Evidence for the pathway: by sequence model

Pathway: phosphatidylethanolamine biosynthesis (phospholipid metabolism) in Azotobacter vinelandii (strain DJ / ATCC BAA-1303).
